Butaclamol
Oryctolagus cuniculus, Comparative Toxicogenomics Database, MeSH D002069

Effects on cell and tissue processes:
- Butaclamol inhibits the reaction [Dopamine results in increased vasodilation], in Cardiovascular System (PMID 2429081)
